Organism: Homo sapiens

Steps (the source gives no order; links and order are inferred where one step's product is used by another):

1. Complex assembly
CD47 + alphav/beta3 Integrin [integral to membrane] -> alphav/beta3 Integrin/CD47 [integral to membrane]
Where:
  alphav/beta3 Integrin = complex of beta3 Integrin (ITGB3), alphaV Integrin (ITGAV)
  alphav/beta3 Integrin/CD47 = complex of beta3 Integrin (ITGB3), alphaV Integrin (ITGAV), CD47
References, PMID: 8376355, 2277087, 10934203
Next: step 2

2. Complex assembly
Type IV Collagen + alphav/beta3 Integrin/CD47 [integral to membrane] -> alphav/beta3 Integrin/CD47/Type IV Collagen [integral to membrane]
Where:
  Type IV Collagen = complex of 3 Collagen IV Family
  Collagen IV Family = any of COL4A4, COL4A3, COL4A6, COL4A2, COL4A1, COL4A5
  alphav/beta3 Integrin/CD47/Type IV Collagen = complex of beta3 Integrin (ITGB3), 3 Collagen IV Family, alphaV Integrin (ITGAV), CD47
References, PMID: 10934203

3. Complex assembly
alphav/beta3 Integrin [integral to membrane] + Osteopontin (SPP1) -> alphaV/beta3 Integrin/Osteopontin [integral to membrane]
Where:
  alphaV/beta3 Integrin/Osteopontin = complex of Osteopontin (SPP1), beta3 Integrin (ITGB3), alphaV Integrin (ITGAV)
References, PMID: 1585836, 12063036, 8626608, 7925641, 10640428

4. Complex assembly
Thy1 + Syndecan-4 (SDC4) + alphav/beta3 Integrin [integral to membrane] -> alphav/beta3 Integrin/THY1/Syndecan-4 [integral to membrane]
Where:
  alphav/beta3 Integrin/THY1/Syndecan-4 = complex of beta3 Integrin (ITGB3), Thy1, alphaV Integrin (ITGAV), Syndecan-4 (SDC4)
References, PMID: 18346467, 11470407, 19723805

5. Complex assembly
Fibrillin-1 (FBN1) + alphav/beta3 Integrin [integral to membrane] -> alphav/beta3 Integrin/Fibrillin [integral to membrane]
Where:
  alphav/beta3 Integrin/Fibrillin = complex of beta3 Integrin (ITGB3), alphaV Integrin (ITGAV), Fibrillin (FBN1)
References, PMID: 12807887, 8617364

6. Complex assembly
TGFBR2 + alphav/beta3 Integrin [integral to membrane] -> alphav/beta3 Integrin/TGFBR2 [integral to membrane]
Where:
  alphav/beta3 Integrin/TGFBR2 = complex of beta3 Integrin (ITGB3), alphaV Integrin (ITGAV), TGFBR2
References, PMID: 15187087

7. Complex assembly
vWF + alphav/beta3 Integrin [integral to membrane] -> alphav/beta3 Integrin/vWF [integral to membrane]
Where:
  alphav/beta3 Integrin/vWF = complex of beta3 Integrin (ITGB3), alphaV Integrin (ITGAV), vWF
References, PMID: 7505120, 1707057, 9310484

8. Complex assembly
Laminin 8 + alphav/beta3 Integrin [integral to membrane] -> alphav/beta3 Integrin/Laminin 8 [integral to membrane]
Where:
  Laminin 8 = complex of Laminin alpha4 (LAMA4), Laminin gamma1 (LAMC1), Laminin beta1 (LAMB1)
  alphav/beta3 Integrin/Laminin 8 = complex of Laminin alpha4 (LAMA4), beta3 Integrin (ITGB3), alphaV Integrin (ITGAV), Laminin gamma1 (LAMC1), Laminin beta1 (LAMB1)
References, PMID: 12454288

9. Complex assembly
PECAM1 + alphav/beta3 Integrin [integral to membrane] -> alphav/beta3 Integrin/PECAM1 [integral to membrane]
Where:
  alphav/beta3 Integrin/PECAM1 = complex of beta3 Integrin (ITGB3), alphaV Integrin (ITGAV), PECAM1
References, PMID: 8838667, 7542249

10. Complex assembly
Del1 (EDIL3) + alphav/beta3 Integrin [integral to membrane] -> alphav/beta3 Integrin/Del1 [integral to membrane]
Where:
  alphav/beta3 Integrin/Del1 = complex of beta3 Integrin (ITGB3), alphaV Integrin (ITGAV), Del1 (EDIL3)
References, PMID: 9420328, 10196194

11. Complex assembly
alphaIIb/beta3 Integrin [integral to membrane] + Fibronectin [extracellular matrix] -> alphaIIb/beta3 Integrin/Fibronectin [integral to membrane]
Where:
  alphaIIb/beta3 Integrin = complex of alphaIIb Integrin (ITGA2B), beta3 Integrin (ITGB3)
  Fibronectin = complex of 2 Fibronectin (FN1)
  alphaIIb/beta3 Integrin/Fibronectin = complex of alphaIIb Integrin (ITGA2B), beta3 Integrin (ITGB3), 2 Fibronectin (FN1)
References, PMID: 7538116, 3875376, 3980461, 6213621, 3155652, 7576611, 2411420

12. Complex assembly
alphav/beta3 Integrin [integral to membrane] + Syndecan-1 (SDC1) -> alphav/beta3 Integrin/Syndecan-1 [integral to membrane]
Where:
  alphav/beta3 Integrin/Syndecan-1 = complex of Syndecan-1 (SDC1), beta3 Integrin (ITGB3), alphaV Integrin (ITGAV)
References, PMID: 15479743, 19255147

13. Complex assembly
Vitronectin (VTN) [extracellular matrix] + alphav/beta3 Integrin [integral to membrane] -> alphav/beta3 Integrin/Vitronectin [integral to membrane]
Where:
  alphav/beta3 Integrin/Vitronectin = complex of Vitronectin (VTN), beta3 Integrin (ITGB3), alphaV Integrin (ITGAV)
References, PMID: 7681432, 8816906, 1705553, 1707057

14. Complex assembly
uPA (PLAU) [extracellular region] + alphav/beta3 Integrin [integral to membrane] -> uPA/alphav/beta3 Integrin [integral to membrane]
Where:
  uPA/alphav/beta3 Integrin = complex of uPA (PLAU), beta3 Integrin (ITGB3), alphaV Integrin (ITGAV)
References, PMID: 17344041, 16525582, 15863511, 16033814, 12615913, 19037107

15. Complex assembly
alphav/beta3 Integrin [integral to membrane] + pro-uPA/uPAR {active} [plasma membrane] -> pro-uPA/uPAR/alphav/beta3 Integrin [integral to membrane]
Where:
  pro-uPA/uPAR {active} = complex of pro-uPA (PLAU), uPAR (PLAUR)
  pro-uPA/uPAR/alphav/beta3 Integrin = complex of pro-uPA (PLAU), beta3 Integrin (ITGB3), alphaV Integrin (ITGAV), uPAR (PLAUR)
References, PMID: 11360187

16. Complex assembly
PDGF-BB/PDGFRB (dimer) {active, form 1} + alphav/beta3 Integrin -> alphav/beta3 Integrin/PDGF-BB/PDGFRB (dimer)
Takes place in: integral to membrane
Where:
  PDGF-BB/PDGFRB (dimer) {active, form 1} = complex of 2 PDGFB, 2 PDGFRB {O4'-phospho-L-tyrosine at 579, O4'-phospho-L-tyrosine at 581, O4'-phospho-L-tyrosine at 716, O4'-phospho-L-tyrosine at 740, O4'-phospho-L-tyrosine at 751, O4'-phospho-L-tyrosine at 763, O4'-phospho-L-tyrosine at 771, O4'-phospho-L-tyrosine at 775, O4'-phospho-L-tyrosine at 857, O4'-phospho-L-tyrosine at 1009, O4'-phospho-L-tyrosine at 1021}
  alphav/beta3 Integrin/PDGF-BB/PDGFRB (dimer) = complex of beta3 Integrin (ITGB3), 2 PDGFRB {O4'-phospho-L-tyrosine at 759, O4'-phospho-L-tyrosine at 857}, alphaV Integrin (ITGAV), 2 PDGFB
References, PMID: 9312019

17. Complex assembly
Type I Collagen + alphav/beta3 Integrin [integral to membrane] -> alphav/beta3 Integrin/Type I Collagen [integral to membrane]
Where:
  Type I Collagen = complex of COL1A2, 2 COL1A1
  alphav/beta3 Integrin/Type I Collagen = complex of beta3 Integrin (ITGB3), alphaV Integrin (ITGAV), 2 COL1A1, COL1A2

18. Complex assembly
PECAM1 + alphav/beta3 Integrin [integral to membrane] + SPHK1 -> alphav/beta3 Integrin/SPHK1/PECAM1 [integral to membrane]
Where:
  alphav/beta3 Integrin/SPHK1/PECAM1 = complex of beta3 Integrin (ITGB3), alphaV Integrin (ITGAV), PECAM1, SPHK1
References, PMID: 19815712

19. Complex assembly
HMGB1 + alphav/beta3 Integrin [integral to membrane] -> alphav/beta3 Integrin/HMGB1 [integral to membrane]
Where:
  alphav/beta3 Integrin/HMGB1 = complex of beta3 Integrin (ITGB3), alphaV Integrin (ITGAV), HMGB1
References, PMID: 20826760

20. Complex assembly
CYR61 (CCN1) [extracellular region] + alphav/beta3 Integrin [integral to membrane] -> alphav/beta3 Integrin/CYR61 [integral to membrane]
Where:
  alphav/beta3 Integrin/CYR61 = complex of CYR61 (CCN1), beta3 Integrin (ITGB3), alphaV Integrin (ITGAV)
References, PMID: 9446626, 15308622, 11287419, 20675382

21. Complex assembly
alphav/beta3 Integrin [integral to membrane] + Fibronectin [extracellular matrix] -> alphav/beta3 Integrin/Fibronectin [integral to membrane]
Where:
  alphav/beta3 Integrin/Fibronectin = complex of beta3 Integrin (ITGB3), alphaV Integrin (ITGAV), 2 Fibronectin (FN1)
References, PMID: 7538116, 8969861, 7576611, 15699160

22. Complex assembly
uPA/uPAR {active, form 2} [plasma membrane] + alphav/beta3 Integrin [integral to membrane] -> uPA/uPAR/alphav/beta3 Integrin [integral to membrane]
Where:
  uPA/uPAR {active, form 2} = complex of uPA chain B (PLAU), uPA long chain A (PLAU), uPAR (PLAUR)
  uPA/uPAR/alphav/beta3 Integrin = complex of uPA chain B (PLAU), beta3 Integrin (ITGB3), uPA long chain A (PLAU), alphaV Integrin (ITGAV), uPAR (PLAUR)
References, PMID: 11051458, 18084301

23. Complex assembly
Bone sialoprotein 2 (IBSP) + alphav/beta3 Integrin [integral to membrane] -> alphav/beta3 Integrin/Bone sialoprotein 2 [integral to membrane]
Where:
  alphav/beta3 Integrin/Bone sialoprotein 2 = complex of beta3 Integrin (ITGB3), alphaV Integrin (ITGAV), Bone sialoprotein 2 (IBSP)
References, PMID: 1585836, 10640428, 2461939

24. Complex assembly
alphaIIb/beta3 Integrin [integral to membrane] + vWF -> alphaIIb/beta3 Integrin/vWF [integral to membrane]
Where:
  alphaIIb/beta3 Integrin/vWF = complex of alphaIIb Integrin (ITGA2B), beta3 Integrin (ITGB3), vWF
References, PMID: 3875376, 3877935, 6310559, 6213621, 1547276

25. Complex assembly
alphaIIb/beta3 Integrin [integral to membrane] + Fibrinogen -> alphaIIb/beta3 Integrin/Fibrinogen [integral to membrane]
Where:
  Fibrinogen = complex of 2 Fibrinogen beta chain (FGB), 2 Fibrinogen alpha chain (FGA), 2 Fibrinogen gamma chain (FGG)
  alphaIIb/beta3 Integrin/Fibrinogen = complex of alphaIIb Integrin (ITGA2B), 2 Fibrinogen beta chain (FGB), beta3 Integrin (ITGB3), 2 Fibrinogen gamma chain (FGG), 2 Fibrinogen alpha chain (FGA)
References, PMID: 7686553, 2537118, 7507113, 8626608, 6302680, 6213621, 1547276, 3875376, 12799374, 3877935, 1707057, 16877710

26. Complex assembly
alphav/beta3 Integrin [integral to membrane] + Fibrinogen [extracellular region] -> alphav/beta3 Integrin/Fibrinogen [integral to membrane]
Where:
  alphav/beta3 Integrin/Fibrinogen = complex of 2 Fibrinogen beta chain (FGB), beta3 Integrin (ITGB3), alphaV Integrin (ITGAV), 2 Fibrinogen gamma chain (FGG), 2 Fibrinogen alpha chain (FGA)
References, PMID: 9141628, 7507113, 12676956, 8626608, 1707057

27. Complex assembly
alphaIIb/beta3 Integrin [integral to membrane] + Vitronectin (VTN) [extracellular matrix] -> alphaIIb/beta3 Integrin/Vitronectin [integral to membrane]
Where:
  alphaIIb/beta3 Integrin/Vitronectin = complex of alphaIIb Integrin (ITGA2B), Vitronectin (VTN), beta3 Integrin (ITGB3)
References, PMID: 8816906

28. Complex assembly
Tenascin C + alphav/beta3 Integrin [integral to membrane] -> alphav/beta3 Integrin/Tenascin-C [integral to membrane]
Where:
  Tenascin C = complex of 6 Tenascin C (TNC)
  alphav/beta3 Integrin/Tenascin-C = complex of beta3 Integrin (ITGB3), Tenascin-C, alphaV Integrin (ITGAV)
References, PMID: 7693733, 8798654

29. Complex assembly
TGFBI + alphav/beta3 Integrin [integral to membrane] -> alphav/beta3 Integrin/TGFBI [integral to membrane]
Where:
  alphav/beta3 Integrin/TGFBI = complex of beta3 Integrin (ITGB3), alphaV Integrin (ITGAV), TGFBI
References, PMID: 15899806, 12704192

30. Complex assembly
VEGFR2/VEGFA (dimer) {active} + alphav/beta3 Integrin -> VEGFR2 homodimer/VEGFA homodimer/alphav/beta3 Integrin
Takes place in: integral to membrane
Where:
  VEGFR2/VEGFA (dimer) {active} = complex of 2 VEGFA, 2 VEGFR2 (KDR) {O4'-phospho-L-tyrosine at 951, O4'-phospho-L-tyrosine at 1054, O4'-phospho-L-tyrosine at 1059, O4'-phospho-L-tyrosine at 1175, O4'-phospho-L-tyrosine at 1214, O4'-phospho-L-tyrosine at 1305, O4'-phospho-L-tyrosine at 1309, O4'-phospho-L-tyrosine at 1319}
  VEGFR2 homodimer/VEGFA homodimer/alphav/beta3 Integrin = complex of beta3 Integrin (ITGB3), alphaV Integrin (ITGAV), 2 VEGFA, 2 VEGFR2 (KDR) {O4'-phospho-L-tyrosine at 951, O4'-phospho-L-tyrosine at 1054, O4'-phospho-L-tyrosine at 1059, O4'-phospho-L-tyrosine at 1175, O4'-phospho-L-tyrosine at 1214, O4'-phospho-L-tyrosine at 1305, O4'-phospho-L-tyrosine at 1309, O4'-phospho-L-tyrosine at 1319}
References, PMID: 10022831

31. Complex assembly
alphav/beta3 Integrin [integral to membrane] + nectin-1(dimer)/I-afadin/I-afadin/nectin-3(dimer)/I-afadin/I-afadin -> alphav/beta3 Integrin/nectin-1(dimer)/I-afadin/I-afadin/nectin-3(dimer)/I-afadin/I-afadin [integral to membrane]
Where:
  alphav/beta3 Integrin/nectin-1(dimer)/I-afadin/I-afadin/nectin-3(dimer)/I-afadin/I-afadin = complex of nectin-1(dimer)/I-afadin/I-afadin/nectin-3(dimer)/I-afadin/I-afadin, beta3 Integrin (ITGB3), alphaV Integrin (ITGAV)
References, PMID: 16679515

32. Complex assembly
JAM-A (F11R) + alphav/beta3 Integrin [integral to membrane] -> alphav/beta3 Integrin/JAM-A [integral to membrane]
Where:
  alphav/beta3 Integrin/JAM-A = complex of beta3 Integrin (ITGB3), alphaV Integrin (ITGAV), JAM-A (F11R)
References, PMID: 16418218

33. Complex assembly
Tumstatin (COL4A3) + alphav/beta3 Integrin [integral to membrane] -> alphav/beta3 Integrin/Tumstatin [integral to membrane]
Where:
  alphav/beta3 Integrin/Tumstatin = complex of beta3 Integrin (ITGB3), alphaV Integrin (ITGAV), Tumstatin (COL4A3)
References, PMID: 12682293

34. Complex assembly
alphaIIb/beta3 Integrin [integral to membrane] + CD47 + Thrombospondin -> alphaIIb/beta3 Integrin/CD47/Thrombospondin [integral to membrane]
Where:
  Thrombospondin = complex of 3 TSP1 (THBS1)
  alphaIIb/beta3 Integrin/CD47/Thrombospondin = complex of alphaIIb Integrin (ITGA2B), 3 TSP1 (THBS1), beta3 Integrin (ITGB3), CD47
References, PMID: 9169439, 3875376, 12736272

35. Complex assembly
Necl-5 (PVR) + alphav/beta3 Integrin -> alphav/beta3 Integrin/Necl-5
Takes place in: integral to membrane
Where:
  alphav/beta3 Integrin/Necl-5 = complex of Necl-5 (PVR), beta3 Integrin (ITGB3), alphaV Integrin (ITGAV)
References, PMID: 17446174

36. Complex assembly
L1CAM + alphav/beta3 Integrin [integral to membrane] -> alphav/beta3 Integrin/L1CAM [integral to membrane]
Where:
  alphav/beta3 Integrin/L1CAM = complex of beta3 Integrin (ITGB3), alphaV Integrin (ITGAV), L1CAM
References, PMID: 8636223

Genes (44): CCN1, CD47, COL1A1, COL1A2, COL4A1, COL4A2, COL4A3, COL4A4, COL4A5, COL4A6, EDIL3, F11R, FBN1, FGA, FGB, FGG, FN1, HMGB1, IBSP, ITGA2B, ITGAV, ITGB3, KDR, L1CAM, LAMA4, LAMB1, LAMC1, PDGFB, PDGFRB, PECAM1, PLAU, PLAUR, PVR, SDC1, SDC4, SPHK1, SPP1, TGFBI, TGFBR2, THBS1, THY1, TNC, VEGFA, VTN

Name of the pathway: Beta3 integrin cell surface interactions
NCI-Nature Pathway Interaction Database integrin3_pathway